Reaction catalysed:
- beta-amyrin + 2 reduced [NADPH--hemoprotein reductase] + 2 O2 = 11-oxo-beta-amyrin + 2 oxidized [NADPH--hemoprotein reductase] + 3 H2O + 2 H(+)
Rhea reactions: beta-amyrin + 2 reduced [NADPH--hemoprotein reductase] + 2 O2 = 11-oxo-beta-amyrin + 2 oxidized [NADPH--hemoprotein reductase] + 3 H2O + 2 H(+) (RHEA:31711)
Cofactors recorded on its proteins: heme (1)

Swiss-Prot proteins (1 in 1 organisms):
- Glycyrrhiza uralensis (Chinese licorice) (Glycyrrhiza shiheziensis): CYP88D6 (B5BSX1)

This is EC 1.14.14.152, beta-amyrin 11-oxidase.
Other names: CYP88D6
Class: Oxidoreductases (EC 1.-.-.-) > Acting on paired donors, with incorporation or reduction of molecular oxygen. The oxygen incorporated need not be derived from O2 (EC 1.14.-.-) > With reduced flavin or flavoprotein as one donor, and incorporation of one atom of oxygen (EC 1.14.14.-)
Comments:
- A cytochrome P450 (heme-thiolate) protein from the plant Glycyrrhiza uralensis (Chinese licorice) that participates in the glycyrrhizin biosynthesis pathway.
- The enzyme is also able to oxidize 30-hydroxy-beta-amyrin to 11alpha,30-dihydroxy-beta-amyrin but this is not thought to be part of glycyrrhizin biosynthesis.
- Formerly EC 1.14.13.134.
